Relations of Homo sapiens MIR6779 in Comparative Toxicogenomics Database, through Pathway Commons

MIR6779 is affected by 17beta-estradiol [PMID 30328349].